Compound: Valienol 1-phosphate
KEGG compound C21367

## Properties
* Formula: C7H13O8P
* Exact mass: 256.0348
* Mol weight: 256.15

## Reactions
* GTP + Valienol 1-phosphate <=> Diphosphate + GDP-valienol (R11402, EC 2.7.7.91)
* Valienol 7-phosphate <=> Valienol 1-phosphate (R11499)

## Pathways
* Acarbose and validamycin biosynthesis (map00525)
* Biosynthesis of secondary metabolites (map01110)

## Cross-references
* PubChem: 319902597
